CTP biosynthesis via salvage pathway in Streptococcus agalactiae serotype Ia (strain ATCC 27591 / A909 / CDC SS700)

Class: Pyrimidine metabolism

Sub-pathway: CTP from cytidine
Step 1 of 3: Uridine kinase, gene udk (SAK_0950), UniProt Q3K1N1, EC 2.7.1.48
  uridine + ATP = UMP + ADP + H(+) [RHEA:16825]
  cytidine + ATP = CMP + ADP + H(+) [RHEA:24674]
  Location: Cytoplasm
  Evidence for the pathway: by sequence model
